Pathway figure: Model of the mechanism by which zebrafish PGE2 negatively regulates E-cadherin via a Snai1a-dependent mechanism
Paper: Prostaglandin Gβγ signaling stimulates gastrulation movements by limiting cell adhesion through Snai1a stabilization. Christina K. Speirs, et al. Development. 2010 Apr 15;137(8):1327-1337. PMC2847468, F6
Text mining of the figure suggests these Homo sapiens genes: GSK3B, CDH1, PTGER4

Caption: Model of the mechanism by which zebrafish PGE2 negatively regulates E-cadherin via a Snai1a-dependent mechanism. Following EP4 receptor engagement by PGE2, the Gβγ subunits bind Gsk3β, preventing it from inhibiting Snai1a by phosphorylation. Ubiquitylation of Snail is decreased, stabilizing Snai1a protein. Snai1a can then transcriptionally repress E-cadherin, altering the cell adhesion of signaling cells. Blue arrows, pathway mechanism following PGE2signaling activation.
